Compound: Ritterazine A
KEGG compound C20061

## Properties
  Formula: C54H76N2O10
  Exact mass: 912.5500
  Mol weight: 913.19

## Classification
  Natural toxins > Venoms > Others > Others

## Cross-references
  PubChem: 135626527
  KNApSAcK: C00028909
